EC 6.3.2.13: UDP-N-acetylmuramoyl-L-alanyl-D-glutamate--2,6-diaminopimelate ligase

Other names: MurE synthetase; UDP-N-acetylmuramoylalanyl-D-glutamate--2,6-diaminopimelate ligase; UDP-N-acetylmuramoyl-L-alanyl-D-glutamate:meso-2,6-diamino-heptanedioate ligase (ADP-forming); UDP-N-acetylmuramoyl-L-alanyl-D-glutamyl-meso-2,6-diaminopimelate synthetase; UDP-N-acetylmuramyl-tripeptide synthetase
Class: Ligases (EC 6.-.-.-) > Forming carbon-nitrogen bonds (EC 6.3.-.-) > Acid--amino-acid ligases (peptide synthases) (EC 6.3.2.-)
Reaction catalysed:
- UDP-N-acetyl-alpha-D-muramoyl-L-alanyl-D-glutamate + meso-2,6-diaminopimelate + ATP = UDP-N-acetyl-alpha-D-muramoyl-L-alanyl-gamma-D-glutamyl-meso-2,6-diaminopimelate + ADP + phosphate + H(+)
Rhea reactions: UDP-N-acetyl-alpha-D-muramoyl-L-alanyl-D-glutamate + meso-2,6-diaminopimelate + ATP = UDP-N-acetyl-alpha-D-muramoyl-L-alanyl-gamma-D-glutamyl-meso-2,6-diaminopimelate + ADP + phosphate + H(+) (RHEA:23676)
Comments:
- Involved in the synthesis of a cell-wall peptide.
- This enzyme adds diaminopimelate in Gram-negative organisms and in some Gram-positive organisms; in others EC 6.3.2.7 adds lysine instead.
- It is the amino group of the L-center of the diaminopimelate that is acylated.
Cofactors recorded on its proteins: Mg(2+) (148)
Pathways recorded on its proteins:
- Cell wall biogenesis; peptidoglycan biosynthesis (147)

Swiss-Prot proteins (148 in 147 organisms):
- Acidovorax sp. (strain JS42): murE (A1WC11)
- Actinobacillus pleuropneumoniae serotype 5b (strain L20): murE (A3MY85)
- Agrobacterium fabrum (strain C58 / ATCC 33970) (Agrobacterium tumefaciens (strain C58)): murE (Q8UDM3)
- Alcanivorax borkumensis (strain ATCC 700651 / DSM 11573 / NCIMB 13689 / SK2): murE (Q0VS07)
- Alkalilimnicola ehrlichii (strain ATCC BAA-1101 / DSM 17681 / MLHE-1): murE (Q0A6J7)
- Alkaliphilus metalliredigens (strain QYMF): murE (A6TS66)
- Alkaliphilus oremlandii (strain OhILAs) (Clostridium oremlandii (strain OhILAs)): murE (A8MH31)
- Anaplasma marginale (strain St. Maries): murE (Q5PBF1)
- Aquifex aeolicus (strain VF5): murE (O67631)
- Bacillus anthracis: murE (Q81WC7)
- Bacillus cereus (strain ATCC 14579 / DSM 31 / CCUG 7414 / JCM 2152 / NBRC 15305 / NCIMB 9373 / NCTC 2599 / NRRL B-3711): murE (Q819Q0)
- Bacillus licheniformis (strain ATCC 14580 / DSM 13 / JCM 2505 / CCUG 7422 / NBRC 12200 / NCIMB 9375 / NCTC 10341 / NRRL NRS-1264 / Gibson 46): murE (Q65JY4)
- Bacillus subtilis (strain 168): murE (Q03523)
- Bacillus velezensis (strain DSM 23117 / BGSC 10A6 / LMG 26770 / FZB42) (Bacillus amyloliquefaciens subsp. plantarum): murE (A7Z4E1)
- Bacteroides fragilis (strain ATCC 25285 / DSM 2151 / CCUG 4856 / JCM 11019 / LMG 10263 / NCTC 9343 / Onslow / VPI 2553 / EN-2): murE (Q5LIJ3)
- Bacteroides fragilis (strain YCH46): murE (Q64ZL7)
- Bacteroides thetaiotaomicron (strain ATCC 29148 / DSM 2079 / JCM 5827 / CCUG 10774 / NCTC 10582 / VPI-5482 / E50): murE (Q8A254)
- Blochmanniella floridana: murE (Q7VQJ2)
- Bradyrhizobium diazoefficiens (strain JCM 10833 / BCRC 13528 / IAM 13628 / NBRC 14792 / USDA 110): murE (Q89FU2)
- Brucella melitensis biotype 1 (strain ATCC 23456 / CCUG 17765 / NCTC 10094 / 16M): murE (Q8YI71)
- Brucella suis biovar 1 (strain 1330): murE (Q8FZP0)
- Buchnera aphidicola subsp. Acyrthosiphon pisum (strain APS) (Acyrthosiphon pisum symbiotic bacterium): murE (P57316)
- Buchnera aphidicola subsp. Baizongia pistaciae (strain Bp): murE (P59419)
- Buchnera aphidicola subsp. Schizaphis graminum (strain Sg): murE (O85298)
- Caldanaerobacter subterraneus subsp. tengcongensis (strain DSM 15242 / JCM 11007 / NBRC 100824 / MB4) (Thermoanaerobacter tengcongensis): murE (Q8R9G2)
- Campylobacter jejuni subsp. jejuni serotype O:2 (strain ATCC 700819 / NCTC 11168): murE (O69290)
- Caulobacter vibrioides (strain ATCC 19089 / CIP 103742 / CB 15) (Caulobacter crescentus): murE (Q9A595)
- Chelativorans sp. (strain BNC1): murE (Q11GS0)
- Chlamydia abortus (strain DSM 27085 / S26/3) (Chlamydophila abortus): murE (Q5L6B2)
- Chlamydia caviae (strain ATCC VR-813 / DSM 19441 / 03DC25 / GPIC) (Chlamydophila caviae): murE (Q823N2)
- Chlamydia felis (strain Fe/C-56) (Chlamydophila felis): murE (Q253Y4)
- Chlamydia muridarum (strain MoPn / Nigg): murE (Q9PKC6)
- Chlamydia pneumoniae (Chlamydophila pneumoniae): murE (Q9Z8C5)
- Chlamydia trachomatis serovar A (strain ATCC VR-571B / DSM 19440 / HAR-13): murE (Q3KM93)
- Chlamydia trachomatis serovar D (strain ATCC VR-885 / DSM 19411 / UW-3/Cx): murE (O84271)
- Chlorobaculum tepidum (strain ATCC 49652 / DSM 12025 / NBRC 103806 / TLS) (Chlorobium tepidum): murE (Q8KGC9)
- Chlorobium phaeobacteroides (strain DSM 266 / SMG 266 / 2430): murE (A1BJY3)
- Chromobacterium violaceum (strain ATCC 12472 / DSM 30191 / JCM 1249 / CCUG 213 / NBRC 12614 / NCIMB 9131 / NCTC 9757 / MK): murE (Q7NPZ4)
- Clostridioides difficile (strain 630) (Peptoclostridium difficile): murE (Q182Z8)
- Clostridium acetobutylicum (strain ATCC 824 / DSM 792 / JCM 1419 / IAM 19013 / LMG 5710 / NBRC 13948 / NRRL B-527 / VKM B-1787 / 2291 / W): murE1 (Q97H84), murE2 (Q97FC1)
- Clostridium botulinum (strain ATCC 19397 / Type A): murE (A7FTY1)
- Clostridium botulinum (strain Hall / ATCC 3502 / NCTC 13319 / Type A): murE (A5I1T6)
- Clostridium perfringens (strain 13 / Type A): murE (Q8XJ99)
- Clostridium tetani (strain Massachusetts / E88): murE (Q894B7)
- Corynebacterium efficiens (strain DSM 44549 / YS-314 / AJ 12310 / JCM 11189 / NBRC 100395): murE (Q8FNT5)
- Corynebacterium glutamicum (strain ATCC 13032 / DSM 20300 / JCM 1318 / BCRC 11384 / CCUG 27702 / LMG 3730 / NBRC 12168 / NCIMB 10025 / NRRL B-2784 / 534): murE (Q8NNN0)
- Coxiella burnetii (strain RSA 493 / Nine Mile phase I): murE (Q83F28)
- Cytophaga hutchinsonii (strain ATCC 33406 / DSM 1761 / CIP 103989 / NBRC 15051 / NCIMB 9469 / D465): murE (Q11RG9)
- Drechslerella dactyloides (Nematode-trapping fungus) (Arthrobotrys dactyloides): MurE (A0AAD6J5K1)
- Ectopseudomonas mendocina (strain ymp) (Pseudomonas mendocina): murE (A4XQR9)
- Enterobacter sp. (strain 638): murE (A4W6I8)
- Escherichia coli (strain K12): murE (P22188)
- Escherichia coli O157:H7: murE (Q8X9Z2)
- Escherichia coli O6:H1 (strain CFT073 / ATCC 700928 / UPEC): murE (Q8FL67)
- Fusobacterium nucleatum subsp. nucleatum (strain ATCC 25586 / DSM 15643 / BCRC 10681 / CIP 101130 / JCM 8532 / KCTC 2640 / LMG 13131 / VPI 4355): murE (Q8R635)
- Geobacillus kaustophilus (strain HTA426): murE (Q5L0Y0)
- Geobacillus thermodenitrificans (strain NG80-2): murE (A4IM04)
- Geobacter metallireducens (strain ATCC 53774 / DSM 7210 / GS-15): murE (Q39YM4)
- Geobacter sulfurreducens (strain ATCC 51573 / DSM 12127 / PCA): murE (Q748D2)
- Gloeobacter violaceus (strain ATCC 29082 / PCC 7421): murE (Q7NFN2)
- Haemophilus ducreyi (strain 35000HP / ATCC 700724): murE (Q7VP59)
- Haemophilus influenzae (strain 86-028NP): murE (Q4QLG3)
- Haemophilus influenzae (strain ATCC 51907 / DSM 11121 / KW20 / Rd): murE (P45060)
- Haemophilus influenzae (strain PittEE): murE (A5UCX3)
- Haemophilus influenzae (strain PittGG): murE (A5UIQ7)
- Halalkalibacterium halodurans (strain ATCC BAA-125 / DSM 18197 / FERM 7344 / JCM 9153 / C-125) (Bacillus halodurans): murE (Q9K9S4)
- Helicobacter hepaticus (strain ATCC 51449 / 3B1): murE (Q7VF14)
- Helicobacter pylori (strain ATCC 700392 / 26695) (Campylobacter pylori): murE (O26027)
- Helicobacter pylori (strain J99 / ATCC 700824) (Campylobacter pylori J99): murE (Q9ZJC6)
- Histophilus somni (strain 129Pt) (Haemophilus somnus): murE (Q0I1D8)
- Janthinobacterium sp. (strain Marseille) (Minibacterium massiliensis): murE (A6T2G3)
- Lactiplantibacillus plantarum (strain ATCC BAA-793 / NCIMB 8826 / WCFS1) (Lactobacillus plantarum): murE (Q88Y23)
- Lawsonia intracellularis (strain PHE/MN1-00): murE (Q1MPC4)
- Leptospira borgpetersenii serovar Hardjo-bovis (strain JB197): murE (Q04V91)
- Leptospira borgpetersenii serovar Hardjo-bovis (strain L550): murE (Q04Y85)
- Leptospira interrogans serogroup Icterohaemorrhagiae serovar Lai (strain 56601): murE (Q8F4J4)
- Leptospira interrogans serogroup Icterohaemorrhagiae serovar copenhageni (strain Fiocruz L1-130): murE (Q72R81)
- Listeria innocua serovar 6a (strain ATCC BAA-680 / CLIP 11262): murE (Q929X9)
- Listeria monocytogenes serotype 4b (strain F2365): murE (Q71XX5)
- Listeria monocytogenes serovar 1/2a (strain ATCC BAA-679 / EGD-e): murE (Q8Y5L9)
- Mesorhizobium japonicum (strain LMG 29417 / CECT 9101 / MAFF 303099) (Mesorhizobium loti (strain MAFF 303099)): murE (Q98KA8)
- Mycobacterium avium (strain 104): murE (A0QF47)
- Mycobacterium bovis (strain ATCC BAA-935 / AF2122/97): murE (P65478)
- Mycobacterium leprae (strain TN): murE (O69557)
- Mycobacterium tuberculosis (strain ATCC 25618 / H37Rv): murE (P9WJL3)
- Mycobacterium tuberculosis (strain CDC 1551 / Oshkosh): murE (P9WJL2)
- Mycolicibacterium paratuberculosis (strain ATCC BAA-968 / K-10) (Mycobacterium paratuberculosis): murE (Q73YQ3)
- Neisseria meningitidis serogroup A / serotype 4A (strain DSM 15465 / Z2491): murE (Q9JSZ0)
- Neisseria meningitidis serogroup B (strain ATCC BAA-335 / MC58): murE (Q9K0Y9)
- Nitrosomonas europaea (strain ATCC 19718 / CIP 103999 / KCTC 2705 / NBRC 14298): murE (Q82VS8)
- Nostoc sp. (strain PCC 7120 / SAG 25.82 / UTEX 2576): murE (Q8YWF0)
- Oceanobacillus iheyensis (strain DSM 14371 / CIP 107618 / JCM 11309 / KCTC 3954 / HTE831): murE1 (Q8CZE6)
- Parabacteroides distasonis (strain ATCC 8503 / DSM 20701 / CIP 104284 / JCM 5825 / NCTC 11152): murE (A6LEU7)
- Parasynechococcus marenigrum (strain WH8102): murE (Q7U5L3)
- Pasteurella multocida (strain Pm70): murE (P57815)
- Pectobacterium atrosepticum (strain SCRI 1043 / ATCC BAA-672) (Erwinia carotovora subsp. atroseptica): murE (Q6D0H8)
- Phocaeicola vulgatus (strain ATCC 8482 / DSM 1447 / JCM 5826 / CCUG 4940 / NBRC 14291 / NCTC 11154) (Bacteroides vulgatus): murE (A6L075)
- Photorhabdus laumondii subsp. laumondii (strain DSM 15139 / CIP 105565 / TT01) (Photorhabdus luminescens subsp. laumondii): murE (Q7N142)
- Porphyromonas gingivalis (strain ATCC BAA-308 / W83): murE (Q7MWM7)
- Prochlorococcus marinus (strain MIT 9313): murE (Q7V8U6)
- Prochlorococcus marinus (strain NATL1A): murE (A2C0L8)
- Prochlorococcus marinus (strain NATL2A): murE (Q46LZ6)
- Prochlorococcus marinus (strain SARG / CCMP1375 / SS120): murE (Q7VDG4)
- Prochlorococcus marinus subsp. pastoris (strain CCMP1986 / NIES-2087 / MED4): murE (Q7V2Q8)
- Pseudomonas aeruginosa (strain ATCC 15692 / DSM 22644 / CIP 104116 / JCM 14847 / LMG 12228 / 1C / PRS 101 / PAO1): murE (Q59650)
- Pseudomonas putida (strain ATCC 47054 / DSM 6125 / CFBP 8728 / NCIMB 11950 / KT2440): murE (Q88N81)
- Pseudomonas syringae pv. tomato (strain ATCC BAA-871 / DC3000): murE (Q87WY0)
- Ralstonia nicotianae (strain ATCC BAA-1114 / GMI1000) (Ralstonia solanacearum): murE (Q8XVI2)
- Rhizobium meliloti (strain 1021) (Ensifer meliloti) (Sinorhizobium meliloti): murE (Q92NL6)
- Rickettsia bellii (strain RML369-C): murE (Q1RI81)
- Rickettsia conorii (strain ATCC VR-613 / Malish 7): murE (Q92H59)
- Rickettsia felis (strain ATCC VR-1525 / URRWXCal2) (Rickettsia azadi): murE (Q4UMI9)
- Rickettsia montanensis: murE (Q9AKP0)
- Rickettsia prowazekii (strain Madrid E): murE (O05954)
- Rickettsia rickettsii: murE (Q9AKI7)
- Rickettsia typhi (strain ATCC VR-144 / Wilmington): murE (Q68WE2)
- Salmonella choleraesuis (strain SC-B67): murE (Q57TD5)
- Salmonella paratyphi A (strain ATCC 9150 / SARB42): murE (Q5PDH1)
- Salmonella typhi: murE (Q8Z9H3)
- Salmonella typhimurium (strain LT2 / SGSC1412 / ATCC 700720): murE (Q8ZRU7)
- Shigella flexneri: murE (Q83MG0)
- Sodalis glossinidius (strain morsitans): murE (Q2NVV6)
- Solibacter usitatus (strain Ellin6076): murE (Q01Q43)
- Streptomyces avermitilis (strain ATCC 31267 / DSM 46492 / JCM 5070 / NBRC 14893 / NCIMB 12804 / NRRL 8165 / MA-4680): murE (Q82AE1)
- Streptomyces coelicolor (strain ATCC BAA-471 / A3(2) / M145): murE (Q9S2W7)
- Synechococcus elongatus (strain ATCC 33912 / PCC 7942 / FACHB-805) (Anacystis nidulans R2): murE (Q31N55)
- Synechococcus sp. (strain CC9311): murE (Q0ICH2)
- Synechococcus sp. (strain WH7803): murE (A5GJA5)
- Synechocystis sp. (strain ATCC 27184 / PCC 6803 / Kazusa): murE (Q55469)
- Syntrophomonas wolfei subsp. wolfei (strain DSM 2245B / Goettingen): murE (Q0AYR3)
- Thermosynechococcus vestitus (strain NIES-2133 / IAM M-273 / BP-1): murE (Q8DJI4)
- Trichormus variabilis (strain ATCC 29413 / PCC 7937) (Anabaena variabilis): murE (Q3ME15)
- Vibrio cholerae serotype O1 (strain ATCC 39315 / El Tor Inaba N16961): murE (Q9X6N4)
- Vibrio parahaemolyticus serotype O3:K6 (strain RIMD 2210633): murE (Q87SG9)
- Vibrio vulnificus (strain CMCP6): murE (Q8DEK5)
- Vibrio vulnificus (strain YJ016): murE (Q7MNV6)
- Wigglesworthia glossinidia brevipalpis: murE (Q8D2Z1)
- Wolinella succinogenes (strain ATCC 29543 / DSM 1740 / CCUG 13145 / JCM 31913 / LMG 7466 / NCTC 11488 / FDC 602W) (Vibrio succinogenes): murE (Q7M8F9)
- Xanthomonas campestris pv. campestris (strain 8004): murE (Q4UQW6)
- Xanthomonas campestris pv. campestris (strain ATCC 33913 / DSM 3586 / NCPPB 528 / LMG 568 / P 25): murE (Q8PCK4)
- Xanthomonas citri pv. citri (strain 306): murE (Q8PPB2)
- Xanthomonas oryzae pv. oryzae (strain KACC10331 / KXO85): murE (Q5GW37)
- Xanthomonas oryzae pv. oryzae (strain MAFF 311018): murE (Q2NZB4)
- Xylella fastidiosa (strain 9a5c): murE (Q9PF85)
- Xylella fastidiosa (strain Temecula1 / ATCC 700964): murE (Q87AF5)
- Yersinia pestis: murE (Q8ZIF4)
- Zymomonas mobilis subsp. mobilis (strain ATCC 31821 / ZM4 / CP4): murE (Q9RNM2)
